POLR2I (polymerase (RNA) II (DNA directed) polypeptide I, 14.5kDa)
Signalling relations curated in SPIKE. Organism: Homo sapiens.

- Member of: RNA Polymerase II holoenzyme complex (unphosphoryl (complex); RNA Polymerase II holoenzyme complex (hypophosphor (complex); RNA polymerase II (complex)
- Upstream: MYC activates (+) POLR2I by transcription regulation. MYC putative target genes [Zeller 2006, PMID 17093053]
- Upstream: ATM regulates (effect not stated) POLR2I by phosphorylation [Matsuoka 2007, PMID 17525332]
- Interacts with: MED10 (Y2H) [PMID 17145710]; MED19 (Y2H) [PMID 17145710]; MED29 (Y2H) [PMID 17145710]; MED26 (Y2H) [PMID 17145710]